A human gene variant entry

[Variations]
  *2 mutation P227= (synonymous codon); ClinVar: 16897; dbSNP: rs4244285
  *3 mutation W212* (stop codon); ClinVar: 16899; dbSNP: rs4986893

The variant described above: CYP2C19 polymorphism for poor drug metabolism
KEGG variant 1557v1, Homo sapiens
Type: 
Gene: CYP2C19  cytochrome P450 2C19

[References]
  Hicks JK et al. Clinical Pharmacogenetics Implementation Consortium (CPIC) Guideline for CYP2D6 and CYP2C19 Genotypes and Dosing of Selective Serotonin Reuptake Inhibitors. Clin Pharmacol Ther 98:127-34 (2015) doi:10.1002/cpt.147
  Gharani N et al. The Coriell personalized medicine collaborative pharmacogenomics appraisal, evidence scoring and interpretation system. Genome Med 5:93 (2013) doi:10.1186/gm499
